Ortholog: 3-aminobutyryl-CoA ammonia-lyase
KEGG ortholog K18014
Symbol: kal
EC: 4.3.1.14

Reactions catalysed
- L-3-Aminobutyryl-CoA <=> Crotonoyl-CoA + Ammonia (R03030)

Pathways
- Lysine degradation (map00310)
- Metabolic pathways (map01100)

Functional classification
- Enzymes > 4. Lyases > 4.3  Carbon-nitrogen lyases > 4.3.1  Ammonia-lyases > 4.3.1.14  3-aminobutyryl-CoA ammonia-lyase

Cross-references
- GO: 0047459

References
- Kreimeyer A et al. Identification of the last unknown genes in the fermentation pathway of lysine. J Biol Chem 282:7191-7 (2007) doi:10.1074/jbc.M609829200
